Organism: Homo sapiens

Regulation collected from pathway and interaction resources:
1. GSK3B (Glycogen synthase kinase-3 beta) activates (majority of sources) or inhibits [this gene product] [ACSN, NCI-PID, SIGNOR, SPIKE, SignaLink3, Wang; PMID 10671551, 11274345, 12040186, 12615961, 16039586, 16371461, 16611981, 17052453, 17444818, 18455992, 19575820, 19797085, 20080742, 20537194, 16705181, 11955435, 16885213, 19622347, 16481469, 23331499]
2. BTRC (F-box/WD repeat-containing protein 1A) activates (majority of sources) or inhibits [this gene product] [ACSN, BioGRID, HINT, InnateDB, SIGNOR, SignaLink3, Wang; PMID 12820959, 15071497, 15340381, 15688063, 16371461, 16611981, 16651270, 17053147, 18813803, 19797085, 16705181, 17283082, 16537363, 21071413, 23331499]
3. SMO (Protein smoothened) activates [this gene product] [ACSN, Cui2007, NCI-PID, Wang; PMID 17641202, 17688959, 18820483, 18997815, 19549984, 19592253, 20016067, 20643644, 20956384, 21209912, 10693759]
4. FBXW11 (F-box/WD repeat-containing protein 11) inhibits [this gene product] [ACSN, Wang; PMID 12820959, 15071497, 15340381, 15688063, 16371461, 16611981, 16651270, 17053147, 18813803, 19797085]
5. CSNK1A1 (Casein kinase I isoform alpha) inhibits [this gene product] [ACSN, SIGNOR, Wang; PMID 16371461, 16611981, 18455992, 19797085, 21233202, 21536646, 7641885, 11955435]
6. SUFU (Suppressor of fused homolog) activates (majority of sources) or inhibits [this gene product] [CancerCellMap, ELM, HINT, HPRD, IntAct, Lit-BM-17, NetPath, SIGNOR, SPIKE, SignaLink3, Wang; PMID 10564661, 24311597, 29515120, 10433919, 20463034, 17145710, 20083481, 23331499]
7. CSNK1D (Casein kinase I isoform delta) inhibits [this gene product] [ACSN, Wang; PMID 16371461, 16611981, 18455992, 19797085, 21233202, 21536646, 7641885]
8. CSNK1E (Casein kinase I isoform epsilon) inhibits [this gene product] [ACSN, Wang; PMID 16371461, 16611981, 18455992, 19797085, 21233202, 21536646, 7641885]
9. CSNK1G1 (Casein kinase I isoform gamma-1) inhibits [this gene product] [ACSN, Wang; PMID 16371461, 16611981, 18455992, 19797085, 21233202, 21536646, 7641885]
10. CSNK1G2 (Casein kinase I isoform gamma-2) inhibits [this gene product] [ACSN, Wang; PMID 16371461, 16611981, 18455992, 19797085, 21233202, 21536646, 7641885]
11. CSNK1G3 (Casein kinase I isoform gamma-3) inhibits [this gene product] [ACSN, Wang; PMID 16371461, 16611981, 18455992, 19797085, 21233202, 21536646, 7641885]
12. SPOP (Speckle-type POZ protein) inhibits [this gene product] [BioGRID, HINT, Lit-BM-17, SIGNOR; PMID 34021128, 34610962, 26475525, 27220849, 28805822, 29996942, 20463034]
13. PRKACA (cAMP-dependent protein kinase catalytic subunit alpha) inhibits (majority of sources) or activates [this gene product] [ACSN, KEGG, NCI-PID, PhosphoSite, Reactome, SIGNOR, SignaLink3, Wang, iPTMnet; PMID 19996099, 20027184, 10693759, 17419683, 16481469, 23331499]
14. KIF3A (Kinesin-like protein KIF3A) inhibits [this gene product] [ACSN, Wang; PMID 11208056, 14603322, 20643644, 20956384]
15. STK36 (Serine/threonine-protein kinase 36) acts on [this gene product] [CancerCellMap, HPRD, Lit-BM-17, NetPath, PhosphoPoint, SPIKE, Wang; PMID 10806483, 25241761, 17145710]
16. CSNK1A1L (Casein kinase I isoform alpha-like) activates (majority of sources) or inhibits [this gene product] [SIGNOR, SignaLink3, Wang; PMID 16481469, 23331499]
17. KIF7 (Kinesin-like protein KIF7) activates [this gene product] [NetPath, SIGNOR; PMID 19549984, 19592253]
18. PRKACB (cAMP-dependent protein kinase catalytic subunit beta) inhibits [this gene product] [ACSN, Reactome, Wang; PMID 19996099, 20027184]
19. ZIC3 (Zinc finger protein ZIC 3) activates [this gene product] [BioGRID, HINT, HPRD, SIGNOR; PMID 17764085, 11238441]
20. DYRK2 (Dual specificity tyrosine-phosphorylation-regulated kinase 2) inhibits [this gene product] [SPIKE; PMID 18455992]
21. PIAS1 (E3 SUMO-protein ligase PIAS1) inhibits [this gene product] [ACSN, SPIKE; PMID 20711444]
22. ULK3 (Serine/threonine-protein kinase ULK3) activates [this gene product] [SIGNOR; PMID 19878745]
23. ZIC1 (Zinc finger protein ZIC 1) activates [this gene product] [HPRD, SIGNOR, SPIKE; PMID 11238441]
24. Signalling regulators without a cited paper, each activates [this gene product]: ARRB2, GLI1, GLI2 [Wang]
25. Signalling regulators without a cited paper, each inhibits [this gene product]: HDAC1, HDAC2, IFT172, IFT88, PRKX, RAB23, RBBP4, RBBP7, SAP18, SAP30, SIN3A, SIN3B [Wang]; PRKACG [Reactome, Wang]
26. CTNNB1 (Catenin beta-1) induces transcription of [this gene product] [TFactS; PMID 18057099]
27. EN1 (Homeobox protein engrailed-1) induces transcription of [this gene product] [ExTRI, NTNU.Curated; PMID 20042388]
28. ETV4 (ETS translocation variant 4) induces transcription of [this gene product] [Pavlidis2021; PMID 26656997]
29. HAND2 (Heart- and neural crest derivatives-expressed protein 2) represses transcription of [this gene product] [Pavlidis2021; PMID 11850405]
30. PBX1 (Pre-B-cell leukemia transcription factor 1) induces transcription of [this gene product] [Pavlidis2021; PMID 21262763]
31. SOX2 (Transcription factor SOX-2) induces transcription of [this gene product] [IntAct, PAZAR, Pavlidis2021, ReMap, DoRothEA confidence A; PMID 21532573]
32. hsa-miR-378a-3p targets the mRNA of [this gene product] [miRTarBase; PMID 27001906]
33. hsa-miR-506 targets the mRNA of [this gene product] [ncRDeathDB; PMID 24608427]
34. hsa-miR-506-5p targets the mRNA of [this gene product] [ncRDeathDB; PMID 24608427]
35. Ubiquitination at Lys773 by BTRC [SIGNOR; PMID 17283082]
36. Ubiquitination at Lys779 by BTRC [SIGNOR; PMID 17283082]
37. Ubiquitination at Lys784 by BTRC [SIGNOR; PMID 17283082]
38. Ubiquitination at Lys800 by BTRC [SIGNOR; PMID 17283082]
39. Phosphorylation at Ser849 by PRKACA [NCI-PID, PhosphoSite, Reactome, SIGNOR; PMID 10693759]
40. Phosphorylation at Ser865 by PRKACA [NCI-PID, PhosphoSite, Reactome, SIGNOR; PMID 10693759]
41. Phosphorylation at Ser877 by PRKACA [NCI-PID, PhosphoSite, Reactome, SIGNOR; PMID 10693759]
42. Phosphorylation at Ser907 by PRKACA [NCI-PID, PhosphoSite, Reactome, SIGNOR; PMID 10693759]
43. Phosphorylation at Ser980 by PRKACA [NCI-PID, PhosphoSite, Reactome, SIGNOR; PMID 10693759]
44. Phosphorylation at Ser1006 by PRKACA [NCI-PID, PhosphoSite, Reactome, SIGNOR; PMID 10693759]
45. Binding partners, no direction known: CREBBP [HINT, HPRD, NetPath, SPIKE, Wang; PMID 10075717, 32238831]; REG3A [KEGG]; RET [KEGG]; SKI [HPRD, Lit-BM-17, NetPath, SPIKE, Wang; PMID 12435627]; ST13 [KEGG]; TAS2R38 [KEGG]; ZIC2 [HPRD, SPIKE, Wang; PMID 11238441]

Intercellular roles and location: intracellular
SIGNOR pathways: Sonic Hedgehog
NetPath pathways: Hedgehog
SignaLink pathways: Hedgehog

Target: GLI3
Identifier: P10071
Protein name: Transcription activator GLI3